Caption: Feedback excitation and post-inhibitory rebound hypothesis for the swimming circuit. (A) Responses of a single dIN illustrate the fundamental mechanisms. (1) Fast short excitation at time 0 makes dIN fire but short inhibition at 20 ms does not lead to rebound from the resting potential (black line). (2) when dIN feeds back long NMDA excitation, it holds the dIN depolarized but it does not fire (red). (3) if inhibition occurs during depolarization it leads to rebound dIN firing and a new cycle can start (blue). (B) The model network with populations equivalent to 30 of each type of neuron in each half-center. A skin stimulus to one RB neuron activates the network via sensory pathway interneurons. (C) Example of network swimming activity following a single RB impulse. (based on Sautois et al., ).
Paper: How Neurons Generate Behavior in A Hatchling Amphibian Tadpole: An Outline. Alan Roberts, et al. Front Behav Neurosci. 2010;4:16. PMC2903309, F4
Pathway figure: Feedback excitation and post-inhibitory rebound hypothesis for the swimming circuit
